Pathway figure: Effect of the Gut Microbiota on Systemic and Anti-Tumor Immunity and Response to Systemic Therapy against Cancer
Paper: The Effect of the Gut Microbiota on Systemic and Anti-Tumor Immunity and Response to Systemic Therapy against Cancer. Azin Aghamajidi, et al. Cancers (Basel). 2022 Aug;14(15):3563. PMC9330582, F1
Candidate Homo sapiens genes, from OCR of the figure and alias matching: TIGIT, FOXP3, STAT3, MTOR, CD4, AN, IMPACT

Caption: The interaction between gut microbiota and the immune system. The intestinal microbiota and their metabolites, including SCFAs, induce T-cell differentiation mainly on Tregs, Th1, and Th17 cells, impacting systemic immunity. The gut microbiota orchestrates Th1 differentiation from CD4+ T-cell by induction of STAT-3 and mTOR pathway. In addition, microbiota induces Treg development by the production of IL-10 and TGF-β. Microbiota and their metabolites may increase the Th17/Treg balance. The intestinal microbiota could activate CD8+ T-cells and NK cells which are critical in anti-tumor immunity. On the other hand, the immune system modulates systemic microbial translocation and inflammation through the activation of PRR signaling pathways as well as the production of AMPs. IEL: intraepithelial lymphocytes; PRR: pattern recognition receptor; AMP: antimicrobial peptides; DC: dendritic cell; NK: natural killer cell; ILC3: Type 3 innate lymphoid cells; TIGIT: T-cell immunoglobulin and ITIM domain.
